Compound: Trichocarpin
KEGG compound C10835

## Properties
Formula: C20H22O9
Exact mass: 406.1264
Mol weight: 406.38

## Cross-references
CAS: 10590-85-9
PubChem: 13018
ChEBI: 9687
KNApSAcK: C00002677
NIKKAJI: J15.598E
